Organism: Aspergillus tubingensis (strain CBS 134.48)

Member: Malformin synthetase mlfA, gene mlfA, UniProt A0A1L9NGU5, EC 6.3.2.-
  Function: Nonribosomal peptide synthetase; part of the gene cluster that mediates the biosynthesis of malformins, cyclic pentapeptides with a disulfide bond between 2 consecutive cysteins, that show potential anti-tumor as well as antimalarial and antitrypanosomal properties (PubMed:30560908). The nonribosomal peptide synthetase mlfA is responsible of the formation of the cyclic pentapeptide (Probable). The malformin biosynthesis clusters in malformin-producing fungi also contain enzymes involved in the formation of the disulfide bond between the two consecutive cysteins within malformins, in addition to additional tailoring enzymes such as methyltransferases or oxidoreductases. They are also composed of up to 4 major facilitator superfamily transporters, and transcription factors probably involved in the regulation of the expression of those clusters (Probable).
  Evidence for the pathway: curator inference (PMID:30560908)

Pathway: Secondary metabolite biosynthesis in Aspergillus tubingensis (strain CBS 134.48).
